# SLC15A3
Organism: Homo sapiens

Complexes listed under this subunit:
- SLC15A3 x2 [PDB; PDB:8wx2, PDB:8zat]